sperm flagellar protein 2
KEGG ortholog K25615
Symbol: SPEF2

Diseases:
  Spermatogenic failure (H01282)

Functional classification:
  KEGG Orthology (KO) > Brite Hierarchies > Protein families: signaling and cellular processes > Cilium and associated proteins
  Cilium and associated proteins > Motile cilia and associated proteins > Sperm associated proteins

Genes in model organisms:
  Homo sapiens (human): SPEF2
  Mus musculus (house mouse): Spef2
  Rattus norvegicus (rat): Spef2
  Danio rerio (zebrafish): spef2

References:
  Sironen A et al. Loss of SPEF2 function in mice results in spermatogenesis defects and primary ciliary dyskinesia. Biol Reprod 85:690-701 (2011) PMID:21715716
